arginine/ornithine antiporter
KEGG ortholog K24446
Symbol: arcD

Functional classification
- KEGG Orthology (KO) > Brite Hierarchies > Protein families: signaling and cellular processes > Transporters
- Transporters > Other transporters > Electrochemical potential-driven transporters

Cross-references
- COG: COG1757
- TC: 2.A.35.1.4

References
- Wimmer F et al. Identification of the arginine/ornithine antiporter ArcD from Halobacterium salinarum. FEBS Lett 582:3771-5 (2008) PMID:18930051
